Glucose (part 3 of 16)
Mus musculus, Comparative Toxicogenomics Database, MeSH D005947

- cyclopamine inhibits the reaction [[Oxygen deficiency co-treated with Glucose deficiency] results in increased expression of CCND1 mRNA] (PMID 27481074)
- cyclopamine inhibits the reaction [polydatin promotes the reaction [[Oxygen deficiency co-treated with Glucose deficiency] results in increased expression of CCND1 mRNA]] (PMID 27481074)
- [Oxygen deficiency co-treated with Glucose deficiency] results in increased expression of CCND1 mRNA (PMID 27481074)
- polydatin promotes the reaction [[Oxygen deficiency co-treated with Glucose deficiency] results in increased expression of CCND1 mRNA] (PMID 27481074)
- cyclopamine inhibits the reaction [[Oxygen deficiency co-treated with Glucose deficiency] results in increased expression of CCND2 mRNA] (PMID 27481074)
- cyclopamine inhibits the reaction [polydatin promotes the reaction [[Oxygen deficiency co-treated with Glucose deficiency] results in increased expression of CCND2 mRNA]] (PMID 27481074)
- [Oxygen deficiency co-treated with Glucose deficiency] results in increased expression of CCND2 mRNA (PMID 27481074)
- polydatin promotes the reaction [[Oxygen deficiency co-treated with Glucose deficiency] results in increased expression of CCND2 mRNA] (PMID 27481074)
- fucoxanthin inhibits the reaction [Glucose results in increased expression of CCR10 mRNA] (PMID 33448797)
- [lard co-treated with Cholesterol, Dietary co-treated with Dietary Sucrose co-treated with Fructose co-treated with Glucose co-treated with Herbicides] results in decreased expression of CCR6 mRNA (PMID 37567420)
- [lard co-treated with Cholesterol, Dietary co-treated with Dietary Sucrose co-treated with Fructose co-treated with Glucose co-treated with Glyphosate] results in increased expression of CCR7 mRNA (PMID 37567420)
- [lard co-treated with Cholesterol, Dietary co-treated with Dietary Sucrose co-treated with Fructose co-treated with Glucose co-treated with Glyphosate] results in increased expression of CD163 mRNA (PMID 37567420)
- [lard co-treated with Cholesterol, Dietary co-treated with Dietary Sucrose co-treated with Fructose co-treated with Glucose co-treated with Glyphosate] results in decreased expression of CD19 mRNA (PMID 37567420)
- [lard co-treated with Cholesterol, Dietary co-treated with Dietary Sucrose co-treated with Fructose co-treated with Glucose] results in increased expression of CD19 mRNA (PMID 37567420)
- fucoxanthin inhibits the reaction [Glucose results in increased expression of CD1D1 mRNA] (PMID 33448797)
- [lard co-treated with Cholesterol, Dietary co-treated with Dietary Sucrose co-treated with Fructose co-treated with Glucose co-treated with 2,4-Dichlorophenoxyacetic Acid] results in increased expression of CD209F mRNA (PMID 37567420)
- [lard co-treated with Cholesterol, Dietary co-treated with Dietary Sucrose co-treated with Fructose co-treated with Glucose] results in decreased expression of CD226 mRNA (PMID 37567420)
- [lard co-treated with Cholesterol, Dietary co-treated with Dietary Sucrose co-treated with Fructose co-treated with Glucose] results in decreased expression of CD247 mRNA (PMID 37567420)
- [lard co-treated with Cholesterol, Dietary co-treated with Dietary Sucrose co-treated with Fructose co-treated with Glucose co-treated with Glyphosate] results in increased expression of CD300A mRNA (PMID 37567420)
- [lard co-treated with Cholesterol, Dietary co-treated with Dietary Sucrose co-treated with Fructose co-treated with Glucose] results in increased expression of CD300LB mRNA (PMID 37567420)
- [lard co-treated with Cholesterol, Dietary co-treated with Dietary Sucrose co-treated with Fructose co-treated with Glucose] results in decreased expression of CD3E mRNA (PMID 37567420)
- [lard co-treated with Cholesterol, Dietary co-treated with Dietary Sucrose co-treated with Fructose co-treated with Glucose co-treated with 2,4-Dichlorophenoxyacetic Acid] results in increased expression of CD40LG mRNA (PMID 37567420)
- [lard co-treated with Cholesterol, Dietary co-treated with Dietary Sucrose co-treated with Fructose co-treated with Glucose] results in increased expression of CD44 mRNA (PMID 37567420)
- [lard co-treated with Cholesterol, Dietary co-treated with Dietary Sucrose co-treated with Fructose co-treated with Glucose co-treated with Glyphosate] results in increased expression of CD48 mRNA (PMID 37567420)
- [lard co-treated with Cholesterol, Dietary co-treated with Dietary Sucrose co-treated with Fructose co-treated with Glucose co-treated with 2,4-Dichlorophenoxyacetic Acid] results in increased expression of CD5 mRNA (PMID 37567420)
- [lard co-treated with Cholesterol, Dietary co-treated with Dietary Sucrose co-treated with Fructose co-treated with Glucose co-treated with Glyphosate] results in increased expression of CD52 mRNA (PMID 37567420)
- [lard co-treated with Cholesterol, Dietary co-treated with Dietary Sucrose co-treated with Fructose co-treated with Glucose co-treated with Glyphosate] results in increased expression of CD6 mRNA (PMID 37567420)
- [lard co-treated with Cholesterol, Dietary co-treated with Dietary Sucrose co-treated with Fructose co-treated with Glucose co-treated with Glyphosate] results in increased expression of CD74 mRNA (PMID 37567420)
- [lard co-treated with Cholesterol, Dietary co-treated with Dietary Sucrose co-treated with Fructose co-treated with Glucose] results in decreased expression of CD8B1 mRNA (PMID 37567420)
- [lard co-treated with Cholesterol, Dietary co-treated with Dietary Sucrose co-treated with Fructose co-treated with Glucose] results in decreased expression of CD96 mRNA (PMID 37567420)
- Eucalyptol inhibits the reaction [Glucose results in increased expression of CDC42 protein] (PMID 31483951)
- Resveratrol inhibits the reaction [Glucose results in increased expression of CDC42 mRNA] (PMID 24659233)
- Resveratrol inhibits the reaction [Glucose results in increased expression of CDC42 protein] (PMID 24659233)
- [lard co-treated with Cholesterol, Dietary co-treated with Dietary Sucrose co-treated with Fructose co-treated with Glucose co-treated with Glyphosate] results in increased expression of CDK1 mRNA (PMID 37567420)
- [lard co-treated with Cholesterol, Dietary co-treated with Dietary Sucrose co-treated with Fructose co-treated with Glucose co-treated with Herbicides] results in decreased expression of CDK1 mRNA (PMID 37567420)
- 3-((6-(2-methoxyphenyl)pyrimidin-4-yl)amino)phenyl)methane sulfonamide inhibits the reaction [Glucose results in increased phosphorylation of CDK9 protein] (PMID 33631230)
- CDK9 protein affects the reaction [Glucose results in increased expression of COL4A4 mRNA] (PMID 33631230)
- CDK9 protein affects the reaction [Glucose results in increased expression of IL1B mRNA] (PMID 33631230)
- CDK9 protein affects the reaction [Glucose results in increased expression of IL6 mRNA] (PMID 33631230)
- CDK9 protein affects the reaction [Glucose results in increased expression of NOS2 mRNA] (PMID 33631230)
- CDK9 protein affects the reaction [Glucose results in increased expression of TGFB1 mRNA] (PMID 33631230)
- CDK9 protein affects the reaction [Glucose results in increased expression of TNF mRNA] (PMID 33631230)
- CDK9 protein affects the reaction [Glucose results in increased phosphorylation of MAPK1 protein] (PMID 33631230)
- CDK9 protein affects the reaction [Glucose results in increased phosphorylation of MAPK3 protein] (PMID 33631230)
- CDK9 protein affects the reaction [Glucose results in increased secretion of IL6 protein] (PMID 33631230)
- CDK9 protein affects the reaction [Glucose results in increased secretion of TNF protein] (PMID 33631230)
- [imeglimin co-treated with Glucose] results in increased expression of CDKN1A mRNA (PMID 34588186)
- [lard co-treated with Cholesterol, Dietary co-treated with Dietary Sucrose co-treated with Fructose co-treated with Glucose co-treated with Herbicides] results in decreased expression of CEACAM19 mRNA (PMID 37567420)
- [lard co-treated with Cholesterol, Dietary co-treated with Dietary Sucrose co-treated with Fructose co-treated with Glucose co-treated with 2,4-Dichlorophenoxyacetic Acid] results in increased expression of CEACAM3 mRNA (PMID 37567420)
- CEBPB protein inhibits the reaction [Glucose results in decreased expression of and results in decreased activity of MMP2 protein] (PMID 29266779)
- CEBPB protein inhibits the reaction [Glucose results in decreased expression of MAS1 protein] (PMID 29266779)
- CEBPB protein inhibits the reaction [Glucose results in decreased expression of PPARGC1A protein] (PMID 28482072)
- CEBPB protein inhibits the reaction [Glucose results in increased expression of COL3A1 protein] (PMID 29266779)
- CEBPB protein inhibits the reaction [Glucose results in increased expression of TGFB1 protein] (PMID 29266779)
- [lard co-treated with Cholesterol, Dietary co-treated with Dietary Sucrose co-treated with Fructose co-treated with Glucose co-treated with Glyphosate] results in decreased expression of CELF3 mRNA (PMID 37567420)
- [lard co-treated with Cholesterol, Dietary co-treated with Dietary Sucrose co-treated with Fructose co-treated with Glucose] results in increased expression of CELF4 mRNA (PMID 37567420)
- fucoxanthin inhibits the reaction [Glucose results in increased expression of CELSR1 mRNA] (PMID 33448797)
- [lard co-treated with Cholesterol, Dietary co-treated with Dietary Sucrose co-treated with Fructose co-treated with Glucose co-treated with 2,4-Dichlorophenoxyacetic Acid] results in decreased expression of CELSR3 mRNA (PMID 37567420)
- [lard co-treated with Cholesterol, Dietary co-treated with Dietary Sucrose co-treated with Fructose co-treated with Glucose] results in increased expression of CELSR3 mRNA (PMID 37567420)
- fucoxanthin inhibits the reaction [Glucose results in increased expression of CEMIP mRNA] (PMID 33448797)
- [imeglimin co-treated with Glucose] results in increased expression of CENPA mRNA (PMID 34588186)
- [lard co-treated with Cholesterol, Dietary co-treated with Dietary Sucrose co-treated with Fructose co-treated with Glucose] results in increased expression of CENPF mRNA (PMID 37567420)
- [lard co-treated with Cholesterol, Dietary co-treated with Dietary Sucrose co-treated with Fructose co-treated with Glucose co-treated with 2,4-Dichlorophenoxyacetic Acid] results in increased expression of CES1G mRNA (PMID 37567420)
- [lard co-treated with Cholesterol, Dietary co-treated with Dietary Sucrose co-treated with Fructose co-treated with Glucose] results in decreased expression of CES1G mRNA (PMID 37567420)
- [lard co-treated with Cholesterol, Dietary co-treated with Dietary Sucrose co-treated with Fructose co-treated with Glucose] results in decreased expression of CES2B mRNA (PMID 37567420)
- [lard co-treated with Cholesterol, Dietary co-treated with Dietary Sucrose co-treated with Fructose co-treated with Glucose co-treated with Herbicides] results in increased expression of CES2H mRNA (PMID 37567420)
- [lard co-treated with Cholesterol, Dietary co-treated with Dietary Sucrose co-treated with Fructose co-treated with Glucose co-treated with Herbicides] results in decreased expression of CFAP74 mRNA (PMID 37567420)
- [lard co-treated with Cholesterol, Dietary co-treated with Dietary Sucrose co-treated with Fructose co-treated with Glucose co-treated with Herbicides] results in increased expression of CFAP97D1 mRNA (PMID 37567420)
- [lard co-treated with Cholesterol, Dietary co-treated with Dietary Sucrose co-treated with Fructose co-treated with Glucose] results in decreased expression of CFD mRNA (PMID 37567420)
- fucoxanthin inhibits the reaction [Glucose results in decreased expression of CFP mRNA] (PMID 33448797)
- [lard co-treated with Cholesterol, Dietary co-treated with Dietary Sucrose co-treated with Fructose co-treated with Glucose] results in decreased expression of CHGB mRNA (PMID 37567420)
- [lard co-treated with Cholesterol, Dietary co-treated with Dietary Sucrose co-treated with Fructose co-treated with Glucose co-treated with Herbicides] results in decreased expression of CHRDL2 mRNA (PMID 37567420)
- [lard co-treated with Cholesterol, Dietary co-treated with Dietary Sucrose co-treated with Fructose co-treated with Glucose] results in increased expression of CHRDL2 mRNA (PMID 37567420)
- [lard co-treated with Cholesterol, Dietary co-treated with Dietary Sucrose co-treated with Fructose co-treated with Glucose] results in decreased expression of CHRNA2 mRNA (PMID 37567420)
- [lard co-treated with Cholesterol, Dietary co-treated with Dietary Sucrose co-treated with Fructose co-treated with Glucose co-treated with 2,4-Dichlorophenoxyacetic Acid] results in decreased expression of CIMAP1C mRNA (PMID 37567420)
- [lard co-treated with Cholesterol, Dietary co-treated with Dietary Sucrose co-treated with Fructose co-treated with Glucose co-treated with Glyphosate] results in increased expression of CKAP2 mRNA (PMID 37567420)
- [lard co-treated with Cholesterol, Dietary co-treated with Dietary Sucrose co-treated with Fructose co-treated with Glucose] results in increased expression of CLCA3A2 mRNA (PMID 37567420)
- [lard co-treated with Cholesterol, Dietary co-treated with Dietary Sucrose co-treated with Fructose co-treated with Glucose co-treated with Glyphosate] results in decreased expression of CLEC2E mRNA (PMID 37567420)
- [lard co-treated with Cholesterol, Dietary co-treated with Dietary Sucrose co-treated with Fructose co-treated with Glucose] results in decreased expression of CLEC2H mRNA (PMID 37567420)
- [lard co-treated with Cholesterol, Dietary co-treated with Dietary Sucrose co-treated with Fructose co-treated with Glucose] results in increased expression of CLEC4E mRNA (PMID 37567420)
- [lard co-treated with Cholesterol, Dietary co-treated with Dietary Sucrose co-treated with Fructose co-treated with Glucose co-treated with Glyphosate] results in increased expression of CLEC4N mRNA (PMID 37567420)
- [lard co-treated with Cholesterol, Dietary co-treated with Dietary Sucrose co-treated with Fructose co-treated with Glucose] results in decreased expression of CLHC1 mRNA (PMID 37567420)
- [lard co-treated with Cholesterol, Dietary co-treated with Dietary Sucrose co-treated with Fructose co-treated with Glucose] results in increased expression of CLIC6 mRNA (PMID 37567420)
- [lard co-treated with Cholesterol, Dietary co-treated with Dietary Sucrose co-treated with Fructose co-treated with Glucose co-treated with Glyphosate] results in increased expression of CLSPN mRNA (PMID 37567420)
- [lard co-treated with Cholesterol, Dietary co-treated with Dietary Sucrose co-treated with Fructose co-treated with Glucose] results in increased expression of CLSTN3 mRNA (PMID 37567420)
- [lard co-treated with Cholesterol, Dietary co-treated with Dietary Sucrose co-treated with Fructose co-treated with Glucose] results in increased expression of CMA1 mRNA (PMID 37567420)
- fucoxanthin inhibits the reaction [Glucose results in decreased expression of CNN1 mRNA] (PMID 33448797)
- [lard co-treated with Cholesterol, Dietary co-treated with Dietary Sucrose co-treated with Fructose co-treated with Glucose] results in decreased expression of CNTN4 mRNA (PMID 37567420)
- [lard co-treated with Cholesterol, Dietary co-treated with Dietary Sucrose co-treated with Fructose co-treated with Glucose co-treated with 2,4-Dichlorophenoxyacetic Acid] results in increased expression of CNTNAP2 mRNA (PMID 37567420)
- [lard co-treated with Cholesterol, Dietary co-treated with Dietary Sucrose co-treated with Fructose co-treated with Glucose co-treated with Herbicides] results in increased expression of CNTNAP5A mRNA (PMID 37567420)
- [lard co-treated with Cholesterol, Dietary co-treated with Dietary Sucrose co-treated with Fructose co-treated with Glucose] results in decreased expression of COL19A1 mRNA (PMID 37567420)
- [lard co-treated with Cholesterol, Dietary co-treated with Dietary Sucrose co-treated with Fructose co-treated with Glucose] results in increased expression of COL27A1 mRNA (PMID 37567420)
- Valsartan inhibits the reaction [Glucose results in increased expression of COL3A1 protein] (PMID 29266779)
- 2-(4-morpholinyl)-8-phenyl-4H-1-benzopyran-4-one inhibits the reaction [SMARCA4A protein inhibits the reaction [Glucose results in increased expression of COL4A1 mRNA]] (PMID 33270355)
- SMARCA4A protein inhibits the reaction [Glucose results in increased expression of COL4A1 mRNA] (PMID 33270355)
- 3-((6-(2-methoxyphenyl)pyrimidin-4-yl)amino)phenyl)methane sulfonamide inhibits the reaction [Glucose results in increased expression of COL4A4 mRNA] (PMID 33631230)
- [lard co-treated with Cholesterol, Dietary co-treated with Dietary Sucrose co-treated with Fructose co-treated with Glucose] results in decreased expression of COL5A2 mRNA (PMID 37567420)
- [lard co-treated with Cholesterol, Dietary co-treated with Dietary Sucrose co-treated with Fructose co-treated with Glucose] results in decreased expression of COL6A4 mRNA (PMID 37567420)
- [lard co-treated with Cholesterol, Dietary co-treated with Dietary Sucrose co-treated with Fructose co-treated with Glucose co-treated with 2,4-Dichlorophenoxyacetic Acid] results in increased expression of COL6A5 mRNA (PMID 37567420)
- [lard co-treated with Cholesterol, Dietary co-treated with Dietary Sucrose co-treated with Fructose co-treated with Glucose] results in decreased expression of COL6A5 mRNA (PMID 37567420)
- [lard co-treated with Cholesterol, Dietary co-treated with Dietary Sucrose co-treated with Fructose co-treated with Glucose co-treated with 2,4-Dichlorophenoxyacetic Acid] results in increased expression of COL6A6 mRNA (PMID 37567420)
- [lard co-treated with Cholesterol, Dietary co-treated with Dietary Sucrose co-treated with Fructose co-treated with Glucose] results in decreased expression of COL6A6 mRNA (PMID 37567420)
- fucoxanthin inhibits the reaction [Glucose results in decreased expression of COL7A1 mRNA] (PMID 33448797)
- [lard co-treated with Cholesterol, Dietary co-treated with Dietary Sucrose co-treated with Fructose co-treated with Glucose co-treated with Glyphosate] results in increased expression of COL8A2 mRNA (PMID 37567420)
- [lard co-treated with Cholesterol, Dietary co-treated with Dietary Sucrose co-treated with Fructose co-treated with Glucose co-treated with Glyphosate] results in decreased expression of COX6A2 mRNA (PMID 37567420)
- [lard co-treated with Cholesterol, Dietary co-treated with Dietary Sucrose co-treated with Fructose co-treated with Glucose co-treated with Herbicides] results in decreased expression of COX6C2 mRNA (PMID 37567420)
- [lard co-treated with Cholesterol, Dietary co-treated with Dietary Sucrose co-treated with Fructose co-treated with Glucose] results in decreased expression of CPE mRNA (PMID 37567420)
- fucoxanthin inhibits the reaction [Glucose results in decreased expression of CPQ mRNA] (PMID 33448797)
- [lard co-treated with Cholesterol, Dietary co-treated with Dietary Sucrose co-treated with Fructose co-treated with Glucose co-treated with 2,4-Dichlorophenoxyacetic Acid] results in increased expression of CREB3L3 mRNA (PMID 37567420)
- fucoxanthin inhibits the reaction [Glucose results in increased expression of CRLF1 mRNA] (PMID 33448797)
- [lard co-treated with Cholesterol, Dietary co-treated with Dietary Sucrose co-treated with Fructose co-treated with Glucose] results in increased expression of CRTAC1 mRNA (PMID 37567420)
- [lard co-treated with Cholesterol, Dietary co-treated with Dietary Sucrose co-treated with Fructose co-treated with Glucose co-treated with Herbicides] results in decreased expression of CRYAA mRNA (PMID 37567420)
- [lard co-treated with Cholesterol, Dietary co-treated with Dietary Sucrose co-treated with Fructose co-treated with Glucose] results in decreased expression of CRYAA mRNA (PMID 37567420)
- [lard co-treated with Cholesterol, Dietary co-treated with Dietary Sucrose co-treated with Fructose co-treated with Glucose] results in increased expression of CRYBG2 mRNA (PMID 37567420)
- Dichloroacetic Acid inhibits the reaction [Glucose results in increased expression of CSN3 mRNA] (PMID 39922521)
- Oxamic Acid inhibits the reaction [Glucose results in increased expression of CSN3 mRNA] (PMID 39922521)
- [lard co-treated with Cholesterol, Dietary co-treated with Dietary Sucrose co-treated with Fructose co-treated with Glucose co-treated with 2,4-Dichlorophenoxyacetic Acid] results in decreased expression of CST6 mRNA (PMID 37567420)
- [lard co-treated with Cholesterol, Dietary co-treated with Dietary Sucrose co-treated with Fructose co-treated with Glucose] results in decreased expression of CTSW mRNA (PMID 37567420)
- Eucalyptol inhibits the reaction [Glucose results in decreased expression of CTTN protein] (PMID 31483951)
- [lard co-treated with Cholesterol, Dietary co-treated with Dietary Sucrose co-treated with Fructose co-treated with Glucose] results in increased expression of CXCL1 mRNA (PMID 37567420)
- [lard co-treated with Cholesterol, Dietary co-treated with Dietary Sucrose co-treated with Fructose co-treated with Glucose co-treated with Glyphosate] results in increased expression of CXCL10 mRNA (PMID 37567420)
- [lard co-treated with Cholesterol, Dietary co-treated with Dietary Sucrose co-treated with Fructose co-treated with Glucose co-treated with Glyphosate] results in increased expression of CXCL9 mRNA (PMID 37567420)
- [Glucose co-treated with Oxygen deficiency] results in decreased expression of CXCR4 mRNA (PMID 18227068)
- [Glucose co-treated with Oxygen deficiency] results in decreased expression of CXCR4 protein (PMID 18227068)
- [Oxygen deficiency co-treated with Glucose deficiency] results in increased expression of CYBB protein (PMID 21925195)
- Prodigiosin inhibits the reaction [[Oxygen deficiency co-treated with Glucose deficiency] results in increased expression of CYBB protein] (PMID 21925195)
- prolinedithiocarbamate inhibits the reaction [[Oxygen deficiency co-treated with Glucose deficiency] results in increased expression of CYBB protein] (PMID 21925195)
- [lard co-treated with Cholesterol, Dietary co-treated with Dietary Sucrose co-treated with Fructose co-treated with Glucose] results in decreased expression of CYM mRNA (PMID 37567420)
- CYP1A1 protein affects the reaction [Tetrachlorodibenzodioxin inhibits the reaction [Glucose results in increased secretion of INS1 protein]] (PMID 31776611)
- CYP1A2 protein affects the reaction [Tetrachlorodibenzodioxin inhibits the reaction [Glucose results in increased secretion of INS1 protein]] (PMID 31776611)
- [lard co-treated with Cholesterol, Dietary co-treated with Dietary Sucrose co-treated with Fructose co-treated with Glucose co-treated with 2,4-Dichlorophenoxyacetic Acid] results in increased expression of CYP26B1 mRNA (PMID 37567420)
- [lard co-treated with Cholesterol, Dietary co-treated with Dietary Sucrose co-treated with Fructose co-treated with Glucose] results in increased expression of CYP27B1 mRNA (PMID 37567420)
- [lard co-treated with Cholesterol, Dietary co-treated with Dietary Sucrose co-treated with Fructose co-treated with Glucose] results in decreased expression of CYP2A5 mRNA (PMID 37567420)
- [lard co-treated with Cholesterol, Dietary co-treated with Dietary Sucrose co-treated with Fructose co-treated with Glucose] results in decreased expression of CYP2B10 mRNA (PMID 37567420)
- [lard co-treated with Cholesterol, Dietary co-treated with Dietary Sucrose co-treated with Fructose co-treated with Glucose] results in increased expression of CYP2C38 mRNA (PMID 37567420)
- [lard co-treated with Cholesterol, Dietary co-treated with Dietary Sucrose co-treated with Fructose co-treated with Glucose co-treated with Herbicides] results in decreased expression of CYP2C69 mRNA (PMID 37567420)
- [lard co-treated with Cholesterol, Dietary co-treated with Dietary Sucrose co-treated with Fructose co-treated with Glucose co-treated with 2,4-Dichlorophenoxyacetic Acid] results in decreased expression of CYP2D10 mRNA (PMID 37567420)
- [lard co-treated with Cholesterol, Dietary co-treated with Dietary Sucrose co-treated with Fructose co-treated with Glucose co-treated with Herbicides] results in increased expression of CYP2D34 mRNA (PMID 37567420)
- [lard co-treated with Cholesterol, Dietary co-treated with Dietary Sucrose co-treated with Fructose co-treated with Glucose] results in increased expression of CYP2D37-PS mRNA (PMID 37567420)
- fucoxanthin inhibits the reaction [Glucose results in increased expression of CYP2E1 mRNA] (PMID 33448797)
- [lard co-treated with Cholesterol, Dietary co-treated with Dietary Sucrose co-treated with Fructose co-treated with Glucose co-treated with 2,4-Dichlorophenoxyacetic Acid] results in decreased expression of CYP2J15-PS mRNA (PMID 37567420)
- [lard co-treated with Cholesterol, Dietary co-treated with Dietary Sucrose co-treated with Fructose co-treated with Glucose] results in increased expression of CYP3A13 mRNA (PMID 37567420)
- [lard co-treated with Cholesterol, Dietary co-treated with Dietary Sucrose co-treated with Fructose co-treated with Glucose co-treated with Herbicides] results in increased expression of CYP4A12A mRNA (PMID 37567420)
- [lard co-treated with Cholesterol, Dietary co-treated with Dietary Sucrose co-treated with Fructose co-treated with Glucose co-treated with 2,4-Dichlorophenoxyacetic Acid] results in increased expression of CYP4A14 mRNA (PMID 37567420)
- [lard co-treated with Cholesterol, Dietary co-treated with Dietary Sucrose co-treated with Fructose co-treated with Glucose co-treated with Herbicides] results in increased expression of CYP7B1 mRNA (PMID 37567420)
- [lard co-treated with Cholesterol, Dietary co-treated with Dietary Sucrose co-treated with Fructose co-treated with Glucose] results in decreased expression of CYP7B1 mRNA (PMID 37567420)
- [lard co-treated with Cholesterol, Dietary co-treated with Dietary Sucrose co-treated with Fructose co-treated with Glucose co-treated with Herbicides] results in decreased expression of CYSRT1 mRNA (PMID 37567420)
- [lard co-treated with Cholesterol, Dietary co-treated with Dietary Sucrose co-treated with Fructose co-treated with Glucose co-treated with 2,4-Dichlorophenoxyacetic Acid] results in decreased expression of D5ERTD605E mRNA (PMID 37567420)
- [lard co-treated with Cholesterol, Dietary co-treated with Dietary Sucrose co-treated with Fructose co-treated with Glucose co-treated with Herbicides] results in decreased expression of DALIR mRNA (PMID 37567420)
- fucoxanthin inhibits the reaction [Glucose results in increased expression of DBIL5 mRNA] (PMID 33448797)
- [lard co-treated with Cholesterol, Dietary co-treated with Dietary Sucrose co-treated with Fructose co-treated with Glucose co-treated with 2,4-Dichlorophenoxyacetic Acid] results in decreased expression of DBP mRNA (PMID 37567420)
- [lard co-treated with Cholesterol, Dietary co-treated with Dietary Sucrose co-treated with Fructose co-treated with Glucose] results in increased expression of DBP mRNA (PMID 37567420)
- [lard co-treated with Cholesterol, Dietary co-treated with Dietary Sucrose co-treated with Fructose co-treated with Glucose] results in increased expression of DCLK1 mRNA (PMID 37567420)
- [lard co-treated with Cholesterol, Dietary co-treated with Dietary Sucrose co-treated with Fructose co-treated with Glucose] results in decreased expression of DDIAS mRNA (PMID 37567420)
- 2-aminoethoxydiphenyl borate inhibits the reaction [Glucose results in increased expression of DDIT3 protein] (PMID 30076216)
- DDIT3 affects the reaction [Glucose results in decreased expression of PPARGC1A mRNA] (PMID 28482072)
- Gadolinium inhibits the reaction [Glucose results in increased expression of DDIT3 protein] (PMID 30076216)
- Glucose inhibits the reaction [DDIT3 protein binds to PPARGC1A promoter] (PMID 28482072)
- [imeglimin co-treated with Glucose] results in increased expression of DDIT3 mRNA (PMID 34588186)
- [imeglimin co-treated with Glucose] results in increased expression of DDIT3 protein (PMID 34588186)
- TRPM7 protein affects the reaction [Glucose results in increased expression of DDIT3 protein] (PMID 30076216)
- waixenicin A inhibits the reaction [Glucose results in increased expression of DDIT3 protein] (PMID 30076216)
- [lard co-treated with Cholesterol, Dietary co-treated with Dietary Sucrose co-treated with Fructose co-treated with Glucose co-treated with Glyphosate] results in increased expression of DEFB19 mRNA (PMID 37567420)
- [lard co-treated with Cholesterol, Dietary co-treated with Dietary Sucrose co-treated with Fructose co-treated with Glucose co-treated with Herbicides] results in increased expression of DEPP1 mRNA (PMID 37567420)
- [lard co-treated with Cholesterol, Dietary co-treated with Dietary Sucrose co-treated with Fructose co-treated with Glucose] results in increased expression of DERL3 mRNA (PMID 37567420)
- [lard co-treated with Cholesterol, Dietary co-treated with Dietary Sucrose co-treated with Fructose co-treated with Glucose co-treated with Herbicides] results in decreased expression of DEUP1 mRNA (PMID 37567420)
- [lard co-treated with Cholesterol, Dietary co-treated with Dietary Sucrose co-treated with Fructose co-treated with Glucose] results in increased expression of DEUP1 mRNA (PMID 37567420)
- [lard co-treated with Cholesterol, Dietary co-treated with Dietary Sucrose co-treated with Fructose co-treated with Glucose] results in increased expression of DHRS9 mRNA (PMID 37567420)
